harzianic acid biosynthetic gene cluster (FunBGCs FBGC00562)

Organism: Trichoderma afroharzianum T22
Core enzymes: PKS-NRPS

Genes, in cluster order
- hacA (TriharT22__006993; TriharT22_:CDS_2647): polyketide synthase-nonribosomal peptide synthetase HacA
- hacB (TriharT22__006959; TriharT22_:CDS_2648): trans-acting enoylreductase HacB
- hacC1 (TriharT22__007008; TriharT22_:CDS_2649): aldolase HacC1
- hacH (TriharT22__007009; TriharT22_:CDS_2650): truncated acetolactate synthase HacH
- hacD (TriharT22__007010; TriharT22_:CDS_2651): aminotransferase HacD
- hacE (TriharT22__007046; TriharT22_:CDS_2652): methyltransferase HacE
- hacC2 (TriharT22__007011; TriharT22_:CDS_2653): aldolase HacC2
- hacF (TriharT22__006960; TriharT22_:CDS_2654): transcription factor HacF
- hacG (TriharT22__007047; TriharT22_:CDS_2655): major facilitator superfamily transporter HacG

References: PMID 34132537, doi:10.1021/jacs.1c03988